Is There a Carcinogenic Risk Attached to Vitamin B12 Deficient Diets and What Should We Do About It? Reviewing the Facts
Is There a Carcinogenic Risk Attached to Vitamin B12 Deficient Diets and What Should We Do About It? Reviewing the Facts. Alexandra K. Loedin, et al. Mol Nutr Food Res. 2021 Mar;65(6):2000945. PMC8126961, F3

The one‐carbon metabolism pathway. Serine donates a methyl group to THF to create 5,10‐MTHF, leaving glycine. This (reversible) reaction is catalyzed by serine hydroxymethyltransferase (SHMT), using vitamin B6 as a cofactor. 5,10‐MTHF is converted to 5‐MTHF by methylenetetrahydrofolate reductase (MTHFR), with vitamin B2 as a cofactor and NADPH as electron donor (not depicted). 5‐MTHF, which can also be acquired from dietary folate (B9), donates a methyl group to B12 to create CH3•B12, a cofactor for the enzyme methionine synthase (MS), which catalyzes the conversion of homocysteine to methionine, by in turn transferring this CH3 group. Methionine is combined with ATP to become SAM, which maintains methylation reactions. When SAM donates a methyl group, it becomes SAH, which can be further hydrolyzed to form homocysteine and adenosine (by S‐adenosylhomocysteine hydrolase; SAHH). THF, left after CH3•B12 creation, can be converted back into 5,10‐MTHF. 5,10‐MTHF is a carbon donor for the enzyme thymidylate synthase (TS), which catalyzes the conversion of deoxyuridine monophosphate (dUMP) to deoxythymidine monophosphate (dTMP); hence, playing a role in de novo DNA synthesis. Upon this reaction, 5,10‐MTFH is converted into dihydrofolate (DHF), which can be reduced by dihydrofolate reductase (DHFR), using NADPH, regenerating THF. B‐family vitamins coming from food indicated in red. Based on Friso et al., 2017 and Green et al., 2017.[ , ]

Text mining of the figure suggests these Homo sapiens genes: MTHFR, DHFR, HLA-DRB1
